Curated chemical-gene interactions, Comparative Toxicogenomics Database
Organism: Homo sapiens

Interactions in context:
- [CYP1A2 protein results in increased metabolism of 1,2,5,6-dibenzanthracene] which results in increased chemical synthesis of the compound (PMID 8638931)
- [CYP2B6 protein results in increased metabolism of 1,2,5,6-dibenzanthracene] which results in increased chemical synthesis of the compound (PMID 8638931)
- [CYP2C9 protein results in increased metabolism of 1,2,5,6-dibenzanthracene] which results in increased chemical synthesis of the compound (PMID 8638931)

Compound: dibenzoanthracene-3,4-dihydrodiol (MeSH C018912)
